Synthesis of 15d-PGJ2
PPAR and immune system—what do we know?. Xia Zhang, et al. Int Immunopharmacol. ;2(8):1029-1044. PMC2543934, Fig. 2

Synthesis of 15d-PGJ2. The structure of each prostaglandin is shown (A). The pathway for 15d-PGJ2synthesis is depicted as a schematic representation (B). Question mark indicates that there may be a possible transporter for 15d-PGJ2. COXs: cyclooxygenases.

Candidate Homo sapiens genes, from OCR of the figure and alias matching: COX15, COX7A2, COX7B, COX6A2, COX7B2, COX7A1, COX11, GPR162, COX6A1, COX6B1, COX5A, HPGDS, COX4I2, COX17, COX5B, COX4I1, COX8C, COX6B2, COX10, COX8A
